Model for translation regulation of NFKB activation
Old target new approach: an alternate NF-κB activation pathway via translation inhibition. Csaba F. Lászlí, et al. Mol Cell Biochem. ;328(1-2):9-16. PMC2740372, F3

Model for translation regulation of NF-κB activation. The eIF2 kinases phosphorylate the α subunit of eIF2, which results in the translation inhibition of IκB synthesis. The reduction of IκB leads to the dissociation of IκB-NF-κB complex and subsequent NF-κB activation. The molecular network was depicted with CellDesigner® diagram editor
